Automatic matches of the figure's words to Homo sapiens gene names (unchecked): FYN, TRPC6, CD2AP

Caption: Nephrin-adaptors complex. Adaptor proteins including CD2-associated protein (CD2AP) and Nck, anchor nephrin and podocin to the cytoskeleton, maintain podocyte cytoskeletal structure and modulate the signaling pathway between the slit diaphragm and cytoskeleton. PI3-K: Phosphoinositide 3-kinase; N-WASP: Neuronal Wiskott-Aldrich syndrome protein.
Paper: Roles of adaptor proteins in podocyte biology. Tae-Sun Ha. World J Nephrol. 2013 Feb 6;2(1):1-10. PMC3782205, Figure 2
Pathway figure: Nephrin-adaptors complex
